MNXR167983: reaction in the MetaNetX namespace

Reaction: (12S)-hydroperoxy-(5Z,8Z,10E)-eicosatrienoate = (5Z,8Z,11Z)-eicosatrienoate + O2
Mass and charge balanced.
Compounds:
- (12S)-hydroperoxy-(5Z,8Z,10E)-eicosatrienoate (MNXM146696; chebi:78046), C20H33O4, charge -1, SMILES CCCCCCCC[C@@H](/C=C/C=C\C/C=C\CCCC(=O)[O-])OO
- (5Z,8Z,11Z)-eicosatrienoate (MNXM735122; chebi:78043), C20H33O2, charge -1, SMILES CCCCCCCC/C=C\C/C=C\C/C=C\CCCC(=O)[O-]
- O2 (MNXM735438; chebi:15379), O2, charge 0, SMILES O=O

The same reaction in each source database:
- Rhea 41324: (5Z,8Z,11Z)-eicosatrienoate + O2 = (12S)-hydroperoxy-(5Z,8Z,10E)-eicosatrienoate
